MNXR175781: RXN-10644.c

Reaction: rhodopin + Acceptor = a reduced two electron carrier + 1'-hydroxy-gamma-carotene
Not balanced or not checked.
Compounds:
- rhodopin (MNXM1338; chebi:35331), C40H58O, charge 0, SMILES CC(C)=CCC/C(C)=C/C=C/C(C)=C/C=C/C(C)=C/C=C/C=C(C)/C=C/C=C(C)/C=C/C=C(\C)CCCC(C)(C)O
- Acceptor (MNXM8975; keggC:C00028)
- a reduced two electron carrier (MNXM36; metacycM:Donor-H2), H4*, charge 0, SMILES [H][*]([H])([H])[H]
- 1'-hydroxy-gamma-carotene (MNXM5397; chebi:80133), C40H58O, charge 0, SMILES CC1=C(/C=C/C(C)=C/C=C/C(C)=C/C=C/C=C(C)/C=C/C=C(C)/C=C/C=C(\C)CCCC(C)(C)O)C(C)(C)CCC1

The same reaction in each source database:
- ModelSEED rxn20997 (RXN-10644.c): Rhodopin + Acceptor = 1'-Hydroxy-gamma-carotene + Donor-H2
